phosphatidylethanolamine biosynthesis II (MetaCyc pathway; reactions matched in BKMS-react)

- ethanolamine-phosphate cytidylyltransferase (EC 2.7.7.14) [Homo sapiens PCYT2; Mus musculus Pcyt2; Saccharomyces cerevisiae S288C ECT1; Arabidopsis thaliana PECT1]; choline-phosphate cytidylyltransferase (EC 2.7.7.15) [Homo sapiens PCYT1A, PCYT1B; Mus musculus Pcyt1a, Pcyt1b; Saccharomyces cerevisiae S288C PCT1; Arabidopsis thaliana CCT1, CCT2]: CTP + ethanolamine phosphate = diphosphate + CDP-ethanolamine
   note: natural substrates
   ids: KEGG R02038; MetaCyc 2.7.7.14-RXN; SABIO-RK 2060; BRENDA BR47863
- ethanolaminephosphotransferase (EC 2.7.8.1) [Homo sapiens CEPT1, SELENOI; Mus musculus Cept1, Selenoi; Saccharomyces cerevisiae S288C EPT1; Arabidopsis thaliana AAPT1, AAPT2]; diacylglycerol cholinephosphotransferase (EC 2.7.8.2) [Homo sapiens CEPT1, CHPT1; Mus musculus Cept1, Chpt1; Saccharomyces cerevisiae S288C CPT1, EPT1; Arabidopsis thaliana AAPT1, AAPT2]: CDP-ethanolamine + 1,2-diacyl-sn-glycerol = CMP + a phosphatidylethanolamine
   note: natural substrates
   ids: KEGG R02057; MetaCyc ETHANOLAMINEPHOSPHOTRANSFERASE-RXN; SABIO-RK 2074; BRENDA BR47990
- no enzyme assigned;  (EC 4.1.1): L-Serine <=> Ethanolamine + CO2
   note: natural substrates
   ids: MetaCyc RXN-5641; SABIO-RK 15656
- choline kinase (EC 2.7.1.32) [Homo sapiens CHKA, CHKB; Mus musculus Chka, Chkb; Saccharomyces cerevisiae S288C CKI1; Arabidopsis thaliana CK1, At1g74320, At4g09760]; ethanolamine kinase (EC 2.7.1.82) [Homo sapiens CHKA, CHKB, ETNK1, ETNK2; Mus musculus Chka, Chkb, Etnk1, Etnk2; Saccharomyces cerevisiae S288C EKI1; Arabidopsis thaliana EMB1187]: ATP + ethanolamine = ADP + O-phosphoethanolamine
   note: natural substrates
   ids: KEGG R01468; MetaCyc ETHANOLAMINE-KINASE-RXN; SABIO-RK 1644; BRENDA BR47808
Gene names in square brackets are Swiss-Prot proteins with that EC number.